Text mining of the figure suggests these Homo sapiens genes: TGFB3, ACVRL1, TGFBR1, TGFB2, ENG, TUBE1, TGFB1

Caption: Hypothetical model for HHT. Model representing TGF-β receptor complex in healthy (non-HHT) endothelial cells as compared to HHT1 and HHT2 endothelial cells. In healthy endothelial cells (non-HHT), ALK1 and endoglin are cooperating in the TGF-β/Smad pathway, and endoglin levels are maintained to meet the physiological needs of the endothelial cell. However, in HHT1 and HHT2 cells, either endoglin or ALK1 fail in the cooperative signaling. As a result, endoglin expression decreases below a critical threshold leading to impaired TGF-β signaling, and abnormal cytoskeleton and tube formation in HHT endothelial cells. These altered endothelial cell functions may explain the HHT phenotype. Adapted from Fernández-L et al.
Paper: Hereditary Hemorrhagic Telangiectasia, a Vascular Dysplasia Affecting the TGF-β Signaling Pathway. Africa Fernández-L, et al. Clin Med Res. 2006 Mar;4(1):66-78. PMC1435660, F8
Pathway figure: Hypothetical model for HHT
